Organism: Saccharomyces cerevisiae S288C
Assembly: Heteroheptamer

Components:
1. CDC48 (AAA family ATPase involved in ubiquitin-mediated protein degradation CDC48, UniProt P25694), 6 copies
2. SHP1 (UBX domain-containing protein 1, UniProt P34223), 1 copy

EC: 3.6.4.6
Rhea reactions: RHEA:13065
PDB structures: 6OPC
EMDB maps: EMD-20214, EMD-20138
Evidence: physical interaction evidence used in manual assertion (ECO:0000353); intact:EBI-21915148
References: PMID 31249134, PMID 33388824

Complex: CDC48-SHP1 AAA ATPase complex
Complex Portal accession: CPX-8127
Also called: Cdc48 segregase complex; p97-p47 complex

A type II AAA ATPase that is involved in the dislocation/extraction step of its substrate proteins from cellular structures or multiprotein complexes into the cytosol where they are largely degraded by the proteasome. Acts to separate the substrate receptor MET30 (P39014) from the SCF-Met30 (CPX-3249) ubiquitin ligase complex when methionine limitation blocks the interaction between SCF-MET30 and its substrates MET4 (P32389) and MET32 (Q12041).

Properties: CDC48 has two AAA domains, D1 and D2 that form two stacked hexameric rings with a central channel. Substrate proteins are unfolded, or stripped from partners or membranes, by inserting them into the D1 pore and threading them through the central channel followed by ejection from the D2 pore. The active hexamer is in a stair-case configuration that enables threading to be driven by a hand-over-hand mechanism in which ATP hydrolysis in the subunit at the bottom of the CDC48 spiral triggers the detachment of this subunit from the spiral and induces its reattachment to the substrate peptide at the top.

Gene Ontology: ATP binding (GO:0005524); ATPase complex (GO:1904949); ATP hydrolysis activity (GO:0016887); protein unfolding (GO:0043335)